Pathway figure: Proposed model for the observed inhibitory effects of Alpha-catulin and Alpha-catenin on the activation of cyclin D1 transcription
Paper: Distinct Activities of the α-Catenin Family, α-Catulin and α-Catenin, on β-Catenin-Mediated Signaling. Keith D. Merdek, et al. Mol Cell Biol. 2004 Mar;24(6):2410-2422. PMC355851, F8
Candidate Homo sapiens genes, from OCR of the figure and alias matching: RHO, CTNNB1, CCND1

Caption: Proposed model for the observed inhibitory effects of α-catulin and α-catenin on the activation of cyclin D1 transcription. The cyclin D1 promoter is activated by serum via a Ras-mediated pathway which signals to the EtsB binding site and by a β-catenin-mediated signaling pathway (inducible by LiCl) which signals to the TCF-1 binding site. α-Catenin likely inhibits β-catenin-mediated activation through its direct interaction with β-catenin, as proposed by others (). We propose that α-catulin may inhibit Ras-induced cyclin D1 promoter activation via attenuation of Rho-mediated signaling downstream of Ras.
